# RARA (retinoic acid receptor alpha) (part 2 of 2)

Organism: Homo sapiens
Source: CollecTRI2
Regulator class: DNA-binding transcription factor
Content: signed links from curated resources and from text mining of abstracts (ExTRI2); counts in brackets are statements of an increase or a decrease

Repressed targets, continued:
- CAT (catalase): ExTRI2 (1 up, 1 down); PMID 27591797, 8782080
- CCNA1 (cyclin A1): ExTRI2, TRRUST, SIGNOR, DoRothEA_A (0 up, 6 down); PMID 11090075
- CCR7 (C-C motif chemokine receptor 7): ExTRI2; PMID 29523306
- CD14 (CD14 molecule): ExTRI2 (1 up, 2 down); PMID 31654721, 32036017, 31950055
- CDKN1A (cyclin dependent kinase inhibitor 1A): ExTRI2, TRRUST, NTNU Curated, DoRothEA_A (6 up, 15 down); PMID 10356361, 21383775, 24821728, 27932034, 28035062, 16765349, 17656367, 29344234 and 4 more
- CDKN2B (cyclin dependent kinase inhibitor 2B): ExTRI2; PMID 12527889
- CDKN2D (cyclin dependent kinase inhibitor 2D): ExTRI2 (0 up, 5 down); PMID 25275592, 19855079, 31654721
- CEBPA (CCAAT enhancer binding protein alpha): ExTRI2; PMID 35370472, 29966306, 25760953
- CEBPB (CCAAT enhancer binding protein beta): ExTRI2 (6 up, 4 down); PMID 35663305, 31894006, 29966306, 28420144, 32036017, 35370472, 30254197
- CHEK2 (checkpoint kinase 2): ExTRI2 (0 up, 2 down); PMID 16835227
- CLDN1 (claudin 1): ExTRI2 (0 up, 2 down); PMID 31536749
- COL2A1 (collagen type II alpha 1 chain): ExTRI2; PMID 16397886
- COLQ (collagen like tail subunit of asymmetric acetylcholinesterase): ExTRI2; PMID 8387200
- CRABP1 (cellular retinoic acid binding protein 1): ExTRI2, TRRUST (2 up, 1 down); PMID 18000064
- CYBB (cytochrome b-245 beta chain): ExTRI2; PMID 27539860
- CYP1A1 (cytochrome P450 family 1 subfamily A member 1): ExTRI2, TRRUST; PMID 15325265, 22177959
- CYP24A1 (cytochrome P450 family 24 subfamily A member 1): ExTRI2 (0 up, 3 down); PMID 16289102, 10202931
- CYP26B1 (cytochrome P450 family 26 subfamily B member 1): ExTRI2; PMID 23028599
- CYP4F11 (cytochrome P450 family 4 subfamily F member 11): ExTRI2; PMID 19812349
- CYP4F2 (cytochrome P450 family 4 subfamily F member 2): ExTRI2, NTNU Curated (0 up, 2 down); PMID 11162441
- DHRS3 (dehydrogenase/reductase 3): ExTRI2 (1 up, 1 down); PMID 37395686, 33902658
- DUSP6 (dual specificity phosphatase 6): ExTRI2; PMID 19855079
- DUSP9 (dual specificity phosphatase 9): ExTRI2; PMID 28483913
- EDN1 (endothelin 1): ExTRI2, NTNU Curated (0 up, 3 down); PMID 11730831, 14712350
- EGFR (epidermal growth factor receptor): ExTRI2, SIGNOR (1 up, 5 down); PMID 11788593, 31896739, 21705183
- ELF4 (E74 like ETS transcription factor 4): ExTRI2; PMID 16581786
- ESR1 (estrogen receptor 1): ExTRI2 (1 up, 1 down); PMID 8825126, 9841885
- F3 (coagulation factor III, tissue factor): ExTRI2, GEREDB, NTNU Curated (3 up, 3 down); PMID 10865976, 14597990, 20133705
- FN1 (fibronectin 1): ExTRI2; PMID 28645189
- GAB1 (GRB2 associated binding protein 1): ExTRI2; PMID 21911359
- GDNF (glial cell derived neurotrophic factor): ExTRI2, GEREDB (2 up, 1 down); PMID 17470563, 32020743
- GNRH2 (gonadotropin releasing hormone 2): ExTRI2, TRRUST, NTNU Curated; PMID 17451432
- GSK3B (glycogen synthase kinase 3 beta): ExTRI2 (0 up, 3 down); PMID 27932034, 25680531, 28122350
- GSTP1 (glutathione S-transferase pi 1): ExTRI2; PMID 8546677
- HAVCR1 (hepatitis A virus cellular receptor 1): ExTRI2 (0 up, 2 down); PMID 37398101, 37698919
- HCK (HCK proto-oncogene, Src family tyrosine kinase): ExTRI2, TRRUST; PMID 21993313
- HGF (hepatocyte growth factor): ExTRI2 (0 up, 2 down); PMID 11223164
- HMGB1 (high mobility group box 1): ExTRI2; PMID 36078108
- HNF4A (hepatocyte nuclear factor 4 alpha): ExTRI2, TRRUST, TFactS, DoRothEA_A; PMID 11585914, 35745142
- HPGDS (hematopoietic prostaglandin D synthase): ExTRI2; PMID 9806360
- HPSE (heparanase): ExTRI2; PMID 16112651
- IGF2 (insulin like growth factor 2): ExTRI2 (1 up, 1 down); PMID 24352370
- IGHD (immunoglobulin heavy constant delta): ExTRI2; PMID 1652063
- IL9 (interleukin 9): ExTRI2; PMID 30650370, 36165199
- ITGAM (integrin subunit alpha M): ExTRI2 (1 up, 4 down); PMID 31894006, 31654721, 32036017, 16968653, 24490497
- ITGAX (integrin subunit alpha X): ExTRI2 (1 up, 2 down); PMID 31654721, 32036017, 11212271, 17018029
- IVL (involucrin): ExTRI2; PMID 1318502
- JUN (Jun proto-oncogene, AP-1 transcription factor subunit): ExTRI2 (2 up, 2 down); PMID 11278809, 28849147, 8149483, 1851295
- JUNB (JunB proto-oncogene, AP-1 transcription factor subunit): ExTRI2; PMID 1380150
- KRT13 (keratin 13): ExTRI2, GEREDB (2 up, 1 down); PMID 20456496, 10805076
- KRT2 (keratin 2): ExTRI2; PMID 20456496
- KRT4 (keratin 4): ExTRI2, GEREDB (2 up, 1 down); PMID 20456496, 10805076
- MACROD1 (mono-ADP ribosylhydrolase 1): TRRUST, DoRothEA_A (0 up, 2 down); PMID 19698236
- MAPK1 (mitogen-activated protein kinase 1): ExTRI2; PMID 31359390
- MAPK8 (mitogen-activated protein kinase 8): ExTRI2; PMID 11278809
- MAPT (microtubule associated protein tau): ExTRI2 (1 up, 2 down); PMID 25680531
- MEST (mesoderm specific transcript): ExTRI2 (1 up, 1 down); PMID 21911359
- MGP (matrix Gla protein): ExTRI2 (0 up, 2 down); PMID 9122176
- MIMT1 (MER1 repeat containing imprinted transcript 1): ExTRI2, NTNU Curated (0 up, 2 down); PMID 9714701
- MIR27A (microRNA 27a): ExTRI2; PMID 28122350
- MIRLET7C (microRNA let-7c): ExTRI2; PMID 19749800, 24637061
- MMP13 (matrix metallopeptidase 13): ExTRI2; PMID 28849147
- MMP3 (matrix metallopeptidase 3): ExTRI2; PMID 28849147
- MOBP (myelin associated oligodendrocyte basic protein): ExTRI2; PMID 21911359
- MUC5AC (mucin 5AC, oligomeric mucus/gel-forming): ExTRI2, TRRUST, TFactS, GEREDB, NTNU Curated, DoRothEA_A (4 up, 3 down); PMID 11171071, 12042033
- MYB (MYB proto-oncogene, transcription factor): ExTRI2 (1 up, 2 down); PMID 30335887, 9576918, 7739532
- NFE2L2 (NFE2 like bZIP transcription factor 2): ExTRI2 (0 up, 2 down); PMID 28777872, 18048326
- NOX4 (NADPH oxidase 4): ExTRI2; PMID 27539860
- NR4A1 (nuclear receptor subfamily 4 group A member 1): ExTRI2, SIGNOR, GEREDB (0 up, 5 down); PMID 10772826
- ODC1 (ornithine decarboxylase 1): ExTRI2 (1 up, 1 down); PMID 8149483, 11149424
- OR7A17 (olfactory receptor family 7 subfamily A member 17): ExTRI2; PMID 34830183
- PHB1 (prohibitin 1): ExTRI2 (2 up, 1 down); PMID 31880511
- PLSCR1 (phospholipid scramblase 1): ExTRI2; PMID 26775483
- PPARG (peroxisome proliferator activated receptor gamma): ExTRI2, GEREDB (0 up, 3 down); PMID 11586487, 35745142, 28420144
- PRL (prolactin): ExTRI2; PMID 29885283
- RARG (retinoic acid receptor gamma): ExTRI2, DoRothEA_A (1 up, 1 down); PMID 23791815, 22920668, 9116296
- REN (renin): ExTRI2; PMID 20945395
- RPL39L (ribosomal protein L39 like): ExTRI2; PMID 21911359
- RPSA (ribosomal protein SA): ExTRI2, GEREDB (1 up, 1 down); PMID 20548792
- RXRA (retinoid X receptor alpha): ExTRI2 (1 up, 1 down); PMID 8269997, 21152046, 9083083
- S100A8 (S100 calcium binding protein A8): ExTRI2, TFactS (0 up, 2 down); PMID 9325272, 8959347
- SFRP4 (secreted frizzled related protein 4): ExTRI2; PMID 27964926
- SLC22A1 (solute carrier family 22 member 1): ExTRI2 (1 up, 1 down); PMID 25039279, 23352986
- SLC22A7 (solute carrier family 22 member 7): ExTRI2; PMID 23352986
- SLC38A4 (solute carrier family 38 member 4): ExTRI2 (0 up, 2 down); PMID 21911359
- SLCO1B1 (solute carrier organic anion transporter family member 1B1): ExTRI2 (1 up, 1 down); PMID 23352986, 15322262
- SLCO2B1 (solute carrier organic anion transporter family member 2B1): ExTRI2; PMID 23352986
- SOS2 (SOS Ras/Rho guanine nucleotide exchange factor 2): ExTRI2; PMID 34479623
- SOX2 (SRY-box transcription factor 2): ExTRI2; PMID 25171789
- SPHK1 (sphingosine kinase 1): ExTRI2; PMID 17786207
- SPI1 (Spi-1 proto-oncogene): ExTRI2, NTNU Curated; PMID 23770850, 18065491
- STMN2 (stathmin 2): ExTRI2; PMID 21911359
- TCF7 (transcription factor 7): ExTRI2; PMID 35844620
- TGFB1 (transforming growth factor beta 1): ExTRI2, TFactS, NTNU Curated (2 up, 7 down); PMID 8264664, 14712350, 24410928, 28645189, 29719094, 29096559, 15799023, 11753686
- TP53 (tumor protein p53): ExTRI2 (1 up, 6 down); PMID 24821728, 26754533, 10675490
- VDR (vitamin D receptor): ExTRI2 (3 up, 3 down); PMID 26969398, 28635660, 10366427, 27919949
- VIM (vimentin): ExTRI2 (0 up, 2 down); PMID 7790400, 19937743
- WNT4 (Wnt family member 4): ExTRI2 (0 up, 2 down); PMID 38178596, 28436029
- XYLT2 (xylosyltransferase 2): ExTRI2; PMID 34936656
- ZBTB16 (zinc finger and BTB domain containing 16): ExTRI2, GEREDB; PMID 11106752, 7697468, 8952164, 9365539
- ZNF34 (zinc finger protein 34): ExTRI2; PMID 9806360

Targets with no sign in the literature, given a positive sign by the database's default rules (121):
- CCNB1 (cyclin B1): ExTRI2; PMID 28035062
- CHD1 (chromodomain helicase DNA binding protein 1): ExTRI2; PMID 32918369
- GPRC5A (G protein-coupled receptor class C group 5 member A): ExTRI2, HTRI, TFactS, DoRothEA_A; PMID 19279407, 17239240
- UGT1A10 (UDP glucuronosyltransferase family 1 member A10): TFactS
- HOXD8 (homeobox D8): ExTRI2; PMID 33197517
- BTG1 (BTG anti-proliferation factor 1): ExTRI2; PMID 22362749
- MAP1LC3B2 (microtubule associated protein 1 light chain 3 beta 2): ExTRI2; PMID 28981191
- H1-0 (H1.0 linker histone): TFactS
- MIF (macrophage migration inhibitory factor): TFactS
- F2R (coagulation factor II thrombin receptor): GEREDB; PMID 9473767
- GCK (glucokinase): ExTRI2; PMID 24973045
- CAMK2A (calcium/calmodulin dependent protein kinase II alpha): ExTRI2; PMID 18495661
- DAPK2 (death associated protein kinase 2): ExTRI2; PMID 24038216
- CPT1A (carnitine palmitoyltransferase 1A): ExTRI2; PMID 22871568
- FOSL2 (FOS like 2, AP-1 transcription factor subunit): ExTRI2; PMID 37331293
- CXCL8 (C-X-C motif chemokine ligand 8): ExTRI2, GEREDB; PMID 15337793
- CCNE1 (cyclin E1): ExTRI2; PMID 31654721
- MYCN (MYCN proto-oncogene, bHLH transcription factor): ExTRI2; PMID 9334253
- SMAD3 (SMAD family member 3): ExTRI2, HTRI; PMID 21310893, 14603262
- GREB1 (growth regulating estrogen receptor binding 1): IntAct; PMID 25303530
- NKX2-1 (NK2 homeobox 1): TFactS
- ZFP36 (ZFP36 zinc finger CCCH-type): ExTRI2; PMID 37107703
- FOXC1 (forkhead box C1): IntAct; PMID 25303530
- PCP2 (Purkinje cell protein 2): ExTRI2, TFactS, NTNU Curated; PMID 9224660
- FOXA1 (forkhead box A1): TFactS
- NRGN (neurogranin): ExTRI2; PMID 16623998
- IER3 (immediate early response 3): DoRothEA_A
- DMRT3 (doublesex and mab-3 related transcription factor 3): ExTRI2; PMID 29305858
- AMH (anti-Mullerian hormone): TFactS
- IL5 (interleukin 5): ExTRI2; PMID 24314292
- IGF1 (insulin like growth factor 1): ExTRI2; PMID 20482257
- NT5E (5'-nucleotidase ecto): ExTRI2; PMID 18669599
- AGAP2 (ArfGAP with GTPase domain, ankyrin repeat and PH domain 2): ExTRI2; PMID 30674964
- IFNA1 (interferon alpha 1): ExTRI2; PMID 34721398
- CBLN2 (cerebellin 2 precursor): ExTRI2; PMID 37247722
- KMT2A (lysine methyltransferase 2A): ExTRI2; PMID 12885463
- SAMD3 (sterile alpha motif domain containing 3): ExTRI2; PMID 22362749
- MYH6 (myosin heavy chain 6): TFactS
- NCOA3 (nuclear receptor coactivator 3): TFactS
- TMSB10 (thymosin beta 10): ExTRI2; PMID 1315216
- GADD45B (growth arrest and DNA damage inducible beta): TFactS
- CETP (cholesteryl ester transfer protein): TFactS
- STAT3 (signal transducer and activator of transcription 3): TFactS
- PNRC1 (proline rich nuclear receptor coactivator 1): TFactS
- ABCA12 (ATP binding cassette subfamily A member 12): NTNU Curated; PMID 17611579
- RB1 (RB transcriptional corepressor 1): ExTRI2; PMID 31654721
- RPTOR (regulatory associated protein of MTOR complex 1): ExTRI2, HTRI, TRRUST, DoRothEA_A; PMID 21060808
- TGM1 (transglutaminase 1): ExTRI2, TFactS; PMID 7866310
- ALDH1A3 (aldehyde dehydrogenase 1 family member A3): ExTRI2; PMID 33472949
- TBL1XR1 (TBL1X/Y related 1): ExTRI2; PMID 31350930
- AR (androgen receptor): TFactS
- EGR2 (early growth response 2): ExTRI2; PMID 10529422
- AICDA (activation induced cytidine deaminase): ExTRI2; PMID 8626539
- GFI1 (growth factor independent 1 transcriptional repressor): ExTRI2; PMID 36165199
- DAB2 (DAB adaptor protein 2): ExTRI2; PMID 15754000
- NRXN1 (neurexin 1): ExTRI2; PMID 36036133
- NEDD9 (neural precursor cell expressed, developmentally down-regulated 9): ExTRI2, TFactS; PMID 15376324
- SMYD5 (SMYD family member 5): TFactS
- ANGPT1 (angiopoietin 1): ExTRI2; PMID 28981191
- NPM1 (nucleophosmin 1): ExTRI2; PMID 9365539, 8952164, 9989813
- EHMT2 (euchromatic histone lysine methyltransferase 2): ExTRI2; PMID 15590664
- CDK6 (cyclin dependent kinase 6): ExTRI2; PMID 22362749
- AREG (amphiregulin): TFactS
- RORA (RAR related orphan receptor A): ExTRI2; PMID 33991534
- CYP21A2 (cytochrome P450 family 21 subfamily A member 2): ExTRI2; PMID 16261163
- CTSD (cathepsin D): ExTRI2; PMID 18065491
- PRAM1 (PML-RARA regulated adaptor molecule 1): ExTRI2; PMID 15637062
- LMNA (lamin A/C): ExTRI2; PMID 28566555
- SMPD3 (sphingomyelin phosphodiesterase 3): ExTRI2; PMID 27013100
- HOXB4 (homeobox B4): ExTRI2, DoRothEA_A; PMID 29321952
- CDH1 (cadherin 1): ExTRI2; PMID 22920668
- ANXA8L1 (annexin A8 like 1): ExTRI2; PMID 1313714
- NCOA1 (nuclear receptor coactivator 1): TFactS
- LGR5 (leucine rich repeat containing G protein-coupled receptor 5): ExTRI2; PMID 33472949
- TREM2 (triggering receptor expressed on myeloid cells 2): ExTRI2; PMID 36924930
- EFNA5 (ephrin A5): ExTRI2; PMID 29144959
- VCAM1 (vascular cell adhesion molecule 1): ExTRI2; PMID 28167758
- ACADM (acyl-CoA dehydrogenase medium chain): ExTRI2; PMID 8007945
- CRYAB (crystallin alpha B): ExTRI2, TFactS; PMID 30661714
- ACAN (aggrecan): ExTRI2; PMID 19389355
- TPO (thyroid peroxidase): HTRI, DoRothEA_A; PMID 14725900
- NES (nestin): TFactS; PMID 10222142
- TNFAIP2 (TNF alpha induced protein 2): HTRI, DoRothEA_A; PMID 21310893
- HOXA4 (homeobox A4): TFactS, DoRothEA_A; PMID 9636177
- MYOC (myocilin): ExTRI2; PMID 28153738
- RARA (retinoic acid receptor alpha): TFactS
- TOP2A (DNA topoisomerase II alpha): ExTRI2; PMID 8398710
- MPO (myeloperoxidase): TFactS; PMID 16675706
- KRT19 (keratin 19): ExTRI2; PMID 8751982
- BRCA1 (BRCA1 DNA repair associated): ExTRI2; PMID 8401501
- CYP7A1 (cytochrome P450 family 7 subfamily A member 1): TFactS
- MDK (midkine): ExTRI2; PMID 15754000
- RUNX1 (RUNX family transcription factor 1): ExTRI2; PMID 28436029
- HAS2 (hyaluronan synthase 2): ExTRI2; PMID 15722343
- RAI1 (retinoic acid induced 1): ExTRI2, TFactS; PMID 26743651
- GATA6 (GATA binding protein 6): ExTRI2; PMID 28167758
- RARRES1 (retinoic acid receptor responder 1): TFactS
- ADRB1 (adrenoceptor beta 1): TFactS; PMID 9448745
- SCARB1 (scavenger receptor class B member 1): ExTRI2; PMID 23117655
- SLAIN2 (SLAIN family member 2): ExTRI2; PMID 28981191
- ETS1 (ETS proto-oncogene 1, transcription factor): TRRUST, TFactS, DoRothEA_A; PMID 11327309
- HMOX1 (heme oxygenase 1): ExTRI2; PMID 16972258
- PLAAT4 (phospholipase A and acyltransferase 4): TFactS
- CCND2 (cyclin D2): ExTRI2; PMID 28035062
- ASB2 (ankyrin repeat and SOCS box containing 2): ExTRI2; PMID 11566180, 15590664
- RLBP1 (retinaldehyde binding protein 1): ExTRI2; PMID 10611353
- SMPD1 (sphingomyelin phosphodiesterase 1): TFactS
- IRF8 (interferon regulatory factor 8): ExTRI2; PMID 28492552
- PLK3 (polo like kinase 3): ExTRI2; PMID 38169509
- GATA2 (GATA binding protein 2): ExTRI2; PMID 15254248
- ITGA4 (integrin subunit alpha 4): ExTRI2; PMID 23460729
- EFNA4 (ephrin A4): ExTRI2; PMID 29144959
- AKR1B1 (aldo-keto reductase family 1 member B): TFactS
- MXD1 (MAX dimerization protein 1): ExTRI2; PMID 14576045
- CDCA7L (cell division cycle associated 7 like): ExTRI2; PMID 22362749
- CASP7 (caspase 7): ExTRI2; PMID 16166294
- FIP1L1 (factor interacting with PAPOLA and CPSF1): ExTRI2; PMID 34249738
- HUWE1 (HECT, UBA and WWE domain containing E3 ubiquitin protein ligase 1): ExTRI2; PMID 37290064
- ABCB1 (ATP binding cassette subfamily B member 1): ExTRI2; PMID 28035062, 15910691, 9667638
- GRIA1 (glutamate ionotropic receptor AMPA type subunit 1): ExTRI2; PMID 19073915, 37647946, 18495661
- HOXA7 (homeobox A7): DoRothEA_A
